# ESR2 (estrogen receptor 2)

Organism: Homo sapiens
Source: CollecTRI
Content: signed transcription factor to target gene interactions collected from curated and text-mined resources

Activated targets (33):
- PRL (prolactin): ExTRI, HTRI, NTNU curated; PMID 10342855, 18022314
- SPP1 (secreted phosphoprotein 1): ExTRI, GEREDB; PMID 10428965, 17562975
- C3 (complement C3): ExTRI, NTNU curated; PMID 17478088
- HDLBP (high density lipoprotein binding protein): TFactS; PMID 12021179
- NOS3 (nitric oxide synthase 3): ExTRI, GEREDB; PMID 11583108, 14742696, 15790731, 19914929, 23658738
- MMP2 (matrix metallopeptidase 2): ExTRI, GEREDB; PMID 18313050
- LDLR (low density lipoprotein receptor): ExTRI, NTNU curated; PMID 14568562
- CTSD (cathepsin D): NTNU curated, TRRUST; PMID 10037443, 16219765
- NELL2 (neural EGFL like 2): ExTRI, GEREDB; PMID 20538601
- NOTCH1 (notch receptor 1): ExTRI, NTNU curated; PMID 24743148
- PTPRO (protein tyrosine phosphatase receptor type O): ExTRI, GEREDB; PMID 19095770
- CXCL8 (C-X-C motif chemokine ligand 8): ExTRI, NTNU curated; PMID 21266854
- OXT (oxytocin/neurophysin I prepropeptide): DoRothEA-A, ExTRI, GEREDB, SIGNOR, TRRUST; PMID 10411324, 11574541, 12047722, 12834440, 22434086, 23515287, 6153132
- PTGDS (prostaglandin D2 synthase): ExTRI, GEREDB; PMID 12829806, 20193744
- CDKN1A (cyclin dependent kinase inhibitor 1A): ExTRI, SIGNOR, TRRUST; PMID 11517191, 14729654, 15947116, 19217708
- DNMT3A (DNA methyltransferase 3 alpha): GEREDB; PMID 20155458
- GSN (gelsolin): GEREDB; PMID 17597290
- NOS2 (nitric oxide synthase 2): GEREDB; PMID 11583108, 11799247, 16361351, 18753331
- AVP (arginine vasopressin): ExTRI, GEREDB, TRRUST; PMID 11089536, 12834440, 17412808, 19383875
- CYP1B1 (cytochrome P450 family 1 subfamily B member 1): ExTRI, GEREDB, NTNU curated; PMID 19470599
- VDR (vitamin D receptor): ExTRI, GEREDB, NTNU curated; PMID 15664452, 17088408, 17556531
- TGFA (transforming growth factor alpha): ExTRI, SIGNOR, TRRUST; PMID 11517191, 14630090, 22488924
- TGFB3 (transforming growth factor beta 3): ExTRI, NTNU curated; PMID 12580758
- FASLG (Fas ligand): GEREDB; PMID 16216906
- DNMT3B (DNA methyltransferase 3 beta): GEREDB; PMID 20155458
- ABCG2 (ATP binding cassette subfamily G member 2 (JR blood group)): ExTRI, NTNU curated; PMID 24103091
- DNAAF4 (dynein axonemal assembly factor 4): ExTRI, NTNU curated; PMID 19423554, 22383464
- CDKN1B (cyclin dependent kinase inhibitor 1B): ExTRI, GEREDB; PMID 14729654, 19487281, 23907131
- TFF1 (trefoil factor 1): NTNU curated, SIGNOR, TRRUST; PMID 10037443, 11517191, 16219765
- GADD45A (growth arrest and DNA damage inducible alpha): ExTRI, NTNU curated; PMID 21120602
- PTEN (phosphatase and tensin homolog): ExTRI, NTNU curated; PMID 22810004
- MMP13 (matrix metallopeptidase 13): ExTRI, GEREDB, NTNU curated; PMID 17612627
- RARB (retinoic acid receptor beta): GEREDB; PMID 15383631

Repressed targets (25):
- BIRC5 (baculoviral IAP repeat containing 5): NTNU curated; PMID 20331626
- BRCA2 (BRCA2 DNA repair associated): ExTRI, GEREDB, TRRUST; PMID 18765668
- CCL2 (C-C motif chemokine ligand 2): ExTRI, GEREDB; PMID 12787135
- CCNA2 (cyclin A2): ExTRI, GEREDB; PMID 14729654
- CCND1 (cyclin D1): ExTRI, GEREDB, NTNU curated; PMID 11986316, 14729654, 14764652, 15313930, 18223478, 18607069, 23891847
- CCNE1 (cyclin E1): ExTRI, NTNU curated; PMID 15947116
- CRHBP (corticotropin releasing hormone binding protein): ExTRI, GOA; PMID 15345745
- CSN2 (casein beta): GEREDB; PMID 11682624
- CYP27A1 (cytochrome P450 family 27 subfamily A member 1): GEREDB; PMID 17482558
- EGFR (epidermal growth factor receptor): ExTRI, GEREDB, NTNU curated; PMID 17159139, 22266872
- ERG (ETS transcription factor ERG): GEREDB; PMID 19013008
- ESR1 (estrogen receptor 1): ExTRI, GEREDB; PMID 11566442, 12630920, 14676837, 14754635, 15087130, 15207704, 18339713, 18511514, 18784357, 19001520, 19207817, 21763263 and 3 more
- FOS (Fos proto-oncogene, AP-1 transcription factor subunit): GEREDB, TRRUST; PMID 10037443, 20155458
- FOXM1 (forkhead box M1): ExTRI, NTNU curated; PMID 21763263
- INSR (insulin receptor): ExTRI, GEREDB, TRRUST; PMID 15862945, 22099628
- MYC (MYC proto-oncogene, bHLH transcription factor): GEREDB; PMID 14729654
- OXTR (oxytocin receptor): ExTRI, GEREDB, NTNU curated; PMID 11694763, 9579693
- PDGFB (platelet derived growth factor subunit B): GEREDB; PMID 17145865
- SCN10A (sodium voltage-gated channel alpha subunit 10): SIGNOR; PMID 22169964
- SCN11A (sodium voltage-gated channel alpha subunit 11): SIGNOR; PMID 22169964
- SCN1A (sodium voltage-gated channel alpha subunit 1): SIGNOR; PMID 22169964
- SCN9A (sodium voltage-gated channel alpha subunit 9): SIGNOR; PMID 22169964
- SERPINE1 (serpin family E member 1): ExTRI, TRRUST; PMID 15217907
- TMPRSS2 (transmembrane serine protease 2): GEREDB; PMID 19013008
- VEGFA (vascular endothelial growth factor A): ExTRI, GEREDB, TRRUST; PMID 10995484, 12208749, 14704855, 17145865, 18497067, 20385358, 21435239

Targets with no sign in the literature, counted as activated by default (150):
- ABCB1 (ATP binding cassette subfamily B member 1): ExTRI; PMID 12174911
- ACP3 (acid phosphatase 3): GEREDB; PMID 11280747
- ADIPOQ (adiponectin, C1Q and collagen domain containing): ExTRI; PMID 18584035
- ADORA1 (adenosine A1 receptor): HTRI; PMID 19376833
- AHR (aryl hydrocarbon receptor): ExTRI; PMID 19470599
- AKT1 (AKT serine/threonine kinase 1): ExTRI; PMID 16549430, 17261755
- AMH (anti-Mullerian hormone): ExTRI, NTNU curated; PMID 13678390, 22689696
- APP (amyloid beta precursor protein): ExTRI; PMID 15040833, 16675543
- AQP3 (aquaporin 3 (Gill blood group)): HTRI; PMID 20034404
- AR (androgen receptor): ExTRI; PMID 14734014
- ARHGDIA (Rho GDP dissociation inhibitor alpha): ExTRI; PMID 11060289
- ATP7A (ATPase copper transporting alpha): ExTRI; PMID 22669742
- B3GAT3 (beta-1,3-glucuronyltransferase 3): HTRI; PMID 20034404
- BCL2 (BCL2 apoptosis regulator): ExTRI, GEREDB; PMID 18223478, 19211725, 20664923
- BCL9 (BCL9 transcription coactivator): HTRI; PMID 19376833
- BMP10 (bone morphogenetic protein 10): HTRI; PMID 20034404
- BMP2 (bone morphogenetic protein 2): ExTRI; PMID 12511606
- BMP6 (bone morphogenetic protein 6): ExTRI; PMID 15040833
- BTG2 (BTG anti-proliferation factor 2): ExTRI, NTNU curated; PMID 21120602
- CAPN2 (calpain 2): HTRI; PMID 19376833
- CAV1 (caveolin 1): ExTRI, GEREDB; PMID 12138116, 16423895
- CCAR2 (cell cycle and apoptosis regulator 2): ExTRI; PMID 20074560
- CCDC62 (coiled-coil domain containing 62): ExTRI; PMID 19126643
- CCNB1 (cyclin B1): ExTRI, NTNU curated; PMID 21120602
- CD68 (CD68 molecule): TRRUST; PMID 11517296
- CHAT (choline O-acetyltransferase): TRRUST; PMID 10037443
- CLU (clusterin): HTRI; PMID 20034404
- COG5 (component of oligomeric golgi complex 5): HTRI; PMID 20034404
- CREBBP (CREB binding lysine acetyltransferase): ExTRI; PMID 17166829, 22349818, 24932804
- CRH (corticotropin releasing hormone): ExTRI, SIGNOR, TRRUST; PMID 12161509, 15564578, 17947358, 18597742, 8408641
- CRYZ (crystallin zeta): ExTRI; PMID 9738013
- CTIF (cap binding complex dependent translation initiation factor): HTRI; PMID 20034404
- CYP1A1 (cytochrome P450 family 1 subfamily A member 1): ExTRI; PMID 19470599
- DBH (dopamine beta-hydroxylase): ExTRI; PMID 21062376
- DLG4 (discs large MAGUK scaffold protein 4): GEREDB; PMID 20036314
- DMBT1 (deleted in malignant brain tumors 1): HTRI; PMID 20034404
- DNAH9 (dynein axonemal heavy chain 9): HTRI; PMID 20034404
- EGLN1 (egl-9 family hypoxia inducible factor 1): ExTRI; PMID 23487784
- EIF2D (eukaryotic translation initiation factor 2D): HTRI; PMID 20034404
- EPHB2 (EPH receptor B2): ExTRI; PMID 17261755
- ERBB2 (erb-b2 receptor tyrosine kinase 2): GEREDB; PMID 18288420
- ESR2 (estrogen receptor 2): ExTRI; PMID 11418189, 11781824, 12580758, 14576822, 14754635, 16322330, 18039858, 18784357, 19331143, 19520385, 20193744, 21435239 and 4 more
- FBLN1 (fibulin 1): ExTRI; PMID 11850827, 15528301
- FCGR2A (Fc gamma receptor IIa): ExTRI; PMID 17923257
- FCGR3A (Fc gamma receptor IIIa): GEREDB; PMID 17923257
- FECH (ferrochelatase): HTRI; PMID 20034404
- FEN1 (flap structure-specific endonuclease 1): HTRI; PMID 20034404
- FHL1 (four and a half LIM domains 1): ExTRI; PMID 20149813
- FOLR1 (folate receptor alpha): ExTRI, NTNU curated; PMID 12782587
- FSHB (follicle stimulating hormone subunit beta): ExTRI; PMID 10465306
- FYB1 (FYN binding protein 1): HTRI; PMID 20034404
- GAD2 (glutamate decarboxylase 2): ExTRI; PMID 19587286
- GCH1 (GTP cyclohydrolase 1): ExTRI; PMID 16650618
- GCLC (glutamate-cysteine ligase catalytic subunit): ExTRI; PMID 16549430
- GCSH (glycine cleavage system protein H): GEREDB; PMID 14676828
- GLRX (glutaredoxin): ExTRI; PMID 16549430
- GNB1 (G protein subunit beta 1): ExTRI; PMID 19170076
- GNRH1 (gonadotropin releasing hormone 1): ExTRI; PMID 24914937
- GPX3 (glutathione peroxidase 3): HTRI; PMID 20034404
- GRIN2D (glutamate ionotropic receptor NMDA type subunit 2D): ExTRI; PMID 12372009
- GRIP1 (glutamate receptor interacting protein 1): HTRI; PMID 20034404
- GSTP1 (glutathione S-transferase pi 1): ExTRI, GEREDB; PMID 14676828, 22052999
- HBB (hemoglobin subunit beta): HTRI; PMID 20034404
- HLA-DQB1 (major histocompatibility complex, class II, DQ beta 1): ExTRI; PMID 11682624
- HMOX1 (heme oxygenase 1): GEREDB; PMID 16330533
- HNMT (histamine N-methyltransferase): ExTRI; PMID 20155458
- HOXA10 (homeobox A10): HTRI; PMID 17311863
- HOXC10 (homeobox C10): ExTRI; PMID 22143955
- HOXC13 (homeobox C13): ExTRI, NTNU curated; PMID 19922474
- HOXC6 (homeobox C6): ExTRI, NTNU curated; PMID 21683083
- HSD17B8 (hydroxysteroid 17-beta dehydrogenase 8): ExTRI; PMID 24914937
- IGF1 (insulin like growth factor 1): ExTRI; PMID 11457856, 24914937
- IMP3 (IMP U3 small nucleolar ribonucleoprotein 3): ExTRI; PMID 22266872
- INHBA (inhibin subunit beta A): ExTRI; PMID 17951260
- IQGAP1 (IQ motif containing GTPase activating protein 1): ExTRI; PMID 24550401
- JUN (Jun proto-oncogene, AP-1 transcription factor subunit): TRRUST; PMID 10037443
- KISS1 (KiSS-1 metastasis suppressor): ExTRI; PMID 24914937
- KRT19 (keratin 19): ExTRI; PMID 11026574
- MAOB (monoamine oxidase B): ExTRI; PMID 16484337
- MAP2K5 (mitogen-activated protein kinase kinase 5): ExTRI; PMID 23950888
- MAPK8 (mitogen-activated protein kinase 8): ExTRI; PMID 18607069
- MED7 (mediator complex subunit 7): HTRI; PMID 20034404
- MEF2D (myocyte enhancer factor 2D): HTRI; PMID 20034404
- MKNK2 (MAPK interacting serine/threonine kinase 2): TRRUST; PMID 11013076
- MLH1 (mutL homolog 1): ExTRI; PMID 20155458
- MME (membrane metalloendopeptidase): ExTRI; PMID 19897485
- MMP1 (matrix metallopeptidase 1): ExTRI; PMID 18358246
- MT-ATP6 (mitochondrially encoded ATP synthase 6): ExTRI; PMID 16675543
- MUC1 (mucin 1, cell surface associated): ExTRI; PMID 12798775, 21862684
- NBPF1 (NBPF member 1): HTRI; PMID 19376833
- NBPF15 (NBPF member 15): HTRI; PMID 19376833
- NBPF4 (NBPF member 4): HTRI; PMID 19376833
- NCOR1 (nuclear receptor corepressor 1): ExTRI; PMID 22622808, 8816459
- NFKBIA (NFKB inhibitor alpha): ExTRI; PMID 22723832
- NINJ1 (ninjurin 1): HTRI; PMID 20034404
- NIPSNAP2 (nipsnap homolog 2): HTRI; PMID 20034404
- NOTCH2 (notch receptor 2): HTRI; PMID 19376833
- NOTCH2NLA (notch 2 N-terminal like A): HTRI; PMID 19376833
- NR5A2 (nuclear receptor subfamily 5 group A member 2): HTRI; PMID 19376833
- NRF1 (nuclear respiratory factor 1): ExTRI, HTRI; PMID 18048642, 21233487
- NRG1 (neuregulin 1): ExTRI; PMID 22349818
- NRIP1 (nuclear receptor interacting protein 1): ExTRI; PMID 23885094
- P3H4 (prolyl 3-hydroxylase family member 4 (inactive)): HTRI; PMID 20034404
- PBX1 (PBX homeobox 1): HTRI; PMID 19376833
- PDGFA (platelet derived growth factor subunit A): HTRI; PMID 20034404
- PELP1 (proline, glutamate and leucine rich protein 1): ExTRI, TRRUST; PMID 15087130
- PENK (proenkephalin): GEREDB, HTRI; PMID 11578528, 17936613, 20034404
- PES1 (pescadillo ribosomal biogenesis factor 1): ExTRI; PMID 22820289
- PGR (progesterone receptor): ExTRI, GEREDB, NTNU curated; PMID 11014241, 12761896, 16293641, 19001520, 9717846
- PLXNB3 (plexin B3): HTRI; PMID 20034404
- PRODH (proline dehydrogenase 1): HTRI; PMID 20034404
- PRUNE1 (prune exopolyphosphatase 1): HTRI; PMID 19376833
- PSMD4 (proteasome 26S subunit ubiquitin receptor, non-ATPase 4): ExTRI; PMID 12648521
- PTGS1 (prostaglandin-endoperoxide synthase 1): GEREDB; PMID 15705965
- PTPRC (protein tyrosine phosphatase receptor type C): TRRUST; PMID 11517296
- RARA (retinoic acid receptor alpha): ExTRI; PMID 10076999
- RHD (Rh blood group D antigen): ExTRI; PMID 16439454
- SCN5A (sodium voltage-gated channel alpha subunit 5): ExTRI; PMID 8887648
- SERPIND1 (serpin family D member 1): HTRI; PMID 20034404
- SFTPB (surfactant protein B): ExTRI; PMID 21777626
- SLC16A4 (solute carrier family 16 member 4): HTRI; PMID 20034404
- SLC1A2 (solute carrier family 1 member 2): ExTRI; PMID 22488924
- SLC2A4 (solute carrier family 2 member 4): ExTRI, GEREDB; PMID 19366879, 22016564
- SRA1 (steroid receptor RNA activator 1): ExTRI; PMID 20160136
- SRC (SRC proto-oncogene, non-receptor tyrosine kinase): ExTRI; PMID 20160136
- ST13 (ST13 Hsp70 interacting protein): ExTRI; PMID 22820289
- STAT5A (signal transducer and activator of transcription 5A): ExTRI; PMID 11682624
- STS (steroid sulfatase): ExTRI; PMID 24914937
- STUB1 (STIP1 homology and U-box containing protein 1): ExTRI; PMID 22820289
- TAC3 (tachykinin precursor 3): ExTRI; PMID 24914937
- TBXA2R (thromboxane A2 receptor): ExTRI, GEREDB; PMID 16199482, 17660955
- TDG (thymine DNA glycosylase): HTRI; PMID 20034404
- TERT (telomerase reverse transcriptase): DoRothEA-A, ExTRI, HTRI, TRRUST; PMID 10805720, 12122114
- TEX11 (testis expressed 11): ExTRI; PMID 22383461
- TFDP1 (transcription factor Dp-1): HTRI; PMID 20034404
- TFPI2 (tissue factor pathway inhibitor 2): ExTRI; PMID 14764652
- TGM2 (transglutaminase 2): HTRI; PMID 20034404
- TH (tyrosine hydroxylase): ExTRI; PMID 15935066
- TNC (tenascin C): HTRI; PMID 20034404
- TNF (tumor necrosis factor): CytReg; PMID 16483936
- TNFRSF10C (TNF receptor superfamily member 10c): HTRI; PMID 20034404
- TP63 (tumor protein p63): HTRI; PMID 20034404
- TPH1 (tryptophan hydroxylase 1): GEREDB; PMID 15820717
- TPH2 (tryptophan hydroxylase 2): ExTRI; PMID 24033289
- TRIP10 (thyroid hormone receptor interactor 10): HTRI; PMID 20034404
- UBC (ubiquitin C): ExTRI; PMID 22586270
- UCN (urocortin): ExTRI; PMID 16672665
- VANGL1 (VANGL planar cell polarity protein 1): HTRI; PMID 19376833
- WFDC2 (WAP four-disulfide core domain 2): HTRI; PMID 20034404
- WNT2 (Wnt family member 2): ExTRI; PMID 20565980
